MNXR100450: Glutathione synthetase

Reaction: H(+) (MNXM1) + ADP (MNXM40333) + glutathione (MNXM490899) + phosphate (MNXM9) = glycine (MNXM29) + ATP (MNXM3) + gamma-L-glutamyl-L-cysteine (MNXM735669)
Mass and charge balanced.
Compounds:
- H(+) (MNXM1; mnx:PROTON), H, charge 1, SMILES [H+]
- ADP (MNXM40333; chebi:456216), C10H12N5O10P2, charge -3, SMILES NC1=NC=NC2=C1N=CN2[C@@H]1O[C@H](COP(=O)([O-])OP(=O)([O-])[O-])[C@@H](O)[C@H]1O
- glutathione (MNXM490899; chebi:57925), C10H16N3O6S, charge -1, SMILES [NH3+][C@@H](CCC(=O)N[C@@H](CS)C(=O)NCC(=O)[O-])C(=O)[O-]
- phosphate (MNXM9; chebi:43474), HO4P, charge -2, SMILES [H]OP(=O)([O-])[O-]
- glycine (MNXM29; chebi:57305), C2H5NO2, charge 0, SMILES [NH3+]CC(=O)[O-]
- ATP (MNXM3; chebi:30616), C10H12N5O13P3, charge -4, SMILES NC1=NC=NC2=C1N=CN2[C@@H]1O[C@H](COP(=O)([O-])OP(=O)([O-])OP(=O)([O-])[O-])[C@@H](O)[C@H]1O
- gamma-L-glutamyl-L-cysteine (MNXM735669; chebi:58173), C8H13N2O5S, charge -1, SMILES [NH3+][C@@H](CCC(=O)N[C@@H](CS)C(=O)[O-])C(=O)[O-]
EC numbers: 6.3.2.3 (glutathione synthase)

The same reaction in each source database:
- BiGG GTHS (Glutathione synthetase): ADP C10H12N5O10P2 + Reduced glutathione + H+ + Phosphate = ATP C10H12N5O13P3 + Gamma-L-Glutamyl-L-cysteine + Glycine
- BiGG GTHS_1 (Glutathione synthase): ADP C10H12N5O10P2 + Reduced glutathione + 2 H+ + Phosphate = ATP C10H12N5O13P3 + Gamma-L-Glutamyl-L-cysteine + Glycine
- BiGG GTHS_h (Glutathione synthase): ADP C10H12N5O10P2 + Reduced glutathione + H+ + Phosphate = ATP C10H12N5O13P3 + Gamma-L-Glutamyl-L-cysteine + Glycine
- KEGG R00497 (gamma-L-glutamyl-L-cysteine:glycine ligase (ADP-forming)): ATP + gamma-L-Glutamyl-L-cysteine + Glycine <=> ADP + Orthophosphate + Glutathione
- MetaCyc GLUTATHIONE-SYN-RXN: glycine + gamma-L-glutamyl-L-cysteine + ATP => glutathione + ADP + phosphate + H+
- Rhea 13557: gamma-L-glutamyl-L-cysteine + glycine + ATP = glutathione + ADP + phosphate + H(+)
- SABIO-RK 927: ATP + Glycine + gamma-L-Glutamyl-L-cysteine = ADP + Phosphate + Reduced glutathione
- ModelSEED rxn00351 (gamma-L-glutamyl-L-cysteine:glycine ligase (ADP-forming); GSH synthetase; Glutathione synthetase; R00497; gamma-L-Glutamyl-L-cysteine:glycine ligase (ADP-forming); glutathione synthase; glutathione synthetase): ATP + Glycine + gamma-Glutamylcysteine = ADP + Phosphate + GSH + H+
- ModelSEED rxn27892 (glutathione synthase; GLUTATHIONE-SYN-RXN.d; GSH synthetase; Glutathione synthetase; gamma-L-Glutamyl-L-cysteine:glycine ligase (ADP-forming); gamma-L-glutamyl-L-cysteine:glycine ligase (ADP-forming); glutathione synthetase): ATP + Glycine + gamma-Glutamylcysteine = ADP + Phosphate + GSH + H+
- VMH GTHS: ATP + Glycine + gamma-L-Glutamyl-L-cysteine => h + ADP + hydrogenphosphate + Reduced glutathione
